Hydrogen Peroxide (part 8 of 11)
Rattus norvegicus, Comparative Toxicogenomics Database, MeSH D006861

- [Ethanol affects hydrogen peroxide metabolic process] which results in increased abundance of Hydrogen Peroxide, in Cerebellar Cortex, Subcellular Fractions (PMID 33314588)
- Grape Seed Proanthocyanidins inhibits the reaction [[[Cadmium Chloride results in increased abundance of Cadmium] which affects hydrogen peroxide metabolic process] which results in increased abundance of Hydrogen Peroxide], in Erythrocytes (PMID 26089033)
- Hesperidin inhibits the reaction [[Dichlorvos affects hydrogen peroxide metabolic process] which results in increased abundance of Hydrogen Peroxide], in Liver (PMID 39733793)
- [[manganese chloride results in increased abundance of Manganese] which affects hydrogen peroxide metabolic process] which results in increased abundance of Hydrogen Peroxide, in Cerebellar Cortex, Subcellular Fractions (PMID 33314588)
- MF63 compound inhibits the reaction [[Paraquat affects hydrogen peroxide metabolic process] which results in increased abundance of Hydrogen Peroxide], in Hippocampus, Neurons, Cells, Cultured (PMID 32738378)
- nobiletin inhibits the reaction [[Arsenic affects hydrogen peroxide metabolic process] which results in increased abundance of Hydrogen Peroxide], in Liver (PMID 36850985)
- [Oils, Volatile affects hydrogen peroxide metabolic process] which results in decreased abundance of Hydrogen Peroxide, in Liver (PMID 35126122)
- Oils, Volatile inhibits the reaction [[cyfluthrin affects hydrogen peroxide metabolic process] which results in increased abundance of Hydrogen Peroxide], in Liver (PMID 35126122)
- [Paraquat affects hydrogen peroxide metabolic process] which results in increased abundance of Hydrogen Peroxide, in Hippocampus, Neurons, Cells, Cultured (PMID 32738378)
- [Potassium Dichromate affects hydrogen peroxide metabolic process] which results in increased abundance of Hydrogen Peroxide, in Kidney Cortex, Mitochondria (PMID 32980475)
- [[Potassium Iodide co-treated with TSHB protein] affects hydrogen peroxide metabolic process] which affects the abundance of Hydrogen Peroxide, in Thyroid Gland, Cell Line (PMID 27568464)
- Silymarin inhibits the reaction [[Cyclophosphamide affects hydrogen peroxide metabolic process] which results in increased abundance of Hydrogen Peroxide], in Serum (PMID 23488790)
- Silymarin inhibits the reaction [[Cyclophosphamide affects hydrogen peroxide metabolic process] which results in increased abundance of Hydrogen Peroxide], in Liver (PMID 23488790)
- Silymarin inhibits the reaction [[Cyclophosphamide affects hydrogen peroxide metabolic process] which results in increased abundance of Hydrogen Peroxide], in Kidney (PMID 23488790)
- Silymarin inhibits the reaction [[Cyclophosphamide affects hydrogen peroxide metabolic process] which results in increased abundance of Hydrogen Peroxide], in Spleen (PMID 23488790)
- [Streptozocin affects hydrogen peroxide metabolic process] which results in increased abundance of Hydrogen Peroxide, in Kidney (PMID 34039237)
- Thioctic Acid inhibits the reaction [[Carbimazole affects hydrogen peroxide metabolic process] which results in increased abundance of Hydrogen Peroxide], in Epididymis (PMID 38342389)
- [Cyclophosphamide affects hydroperoxide metabolic process] which results in increased abundance of Hydrogen Peroxide, in Liver (PMID 33992719)
- naringin inhibits the reaction [[Cyclophosphamide affects hydroperoxide metabolic process] which results in increased abundance of Hydrogen Peroxide], in Liver (PMID 33992719)
- cordycepin inhibits the reaction [[Hydrogen Peroxide results in increased abundance of Reactive Oxygen Species] which results in increased intrinsic apoptotic signaling pathway in response to oxidative stress], in Insulin-Secreting Cells, Cell Line, Tumor (PMID 35196519)
- [Hydrogen Peroxide results in increased abundance of Reactive Oxygen Species] which results in increased intrinsic apoptotic signaling pathway in response to oxidative stress, in Insulin-Secreting Cells, Cell Line, Tumor (PMID 35196519)
- Emodin inhibits the reaction [Hydrogen Peroxide results in increased lactate dehydrogenase activity], in PC12 Cells, Extracellular Fluid (PMID 34971761)
- Hydrogen Peroxide results in increased lactate dehydrogenase activity, in PC12 Cells, Extracellular Fluid (PMID 34971761)
- Hydrogen Peroxide results in increased lactate dehydrogenase activity, in Fetus, Cerebral Cortex, Cells, Cultured, Intracellular Space (PMID 24925361)
- zingiberene inhibits the reaction [Hydrogen Peroxide results in increased lactate dehydrogenase activity], in Fetus, Cerebral Cortex, Cells, Cultured, Intracellular Space (PMID 24925361)
- Hydrogen Peroxide results in increased L-aspartate:2-oxoglutarate aminotransferase activity, in Liver, Serum (PMID 29992723)
- [Vanadates co-treated with Hydrogen Peroxide] results in increased lipid biosynthetic process, in Adipocytes (PMID 8404595)
- Acetylcysteine inhibits the reaction [[Hydrogen Peroxide affects lipid catabolic process] which results in increased abundance of Malondialdehyde], in PC12 Cells (PMID 30104959)
- Hydrogen Peroxide affects lipid catabolic process, in PC12 Cells (PMID 30104959)
- [Hydrogen Peroxide affects lipid catabolic process] which results in increased abundance of Malondialdehyde, in PC12 Cells (PMID 30104959)
- Hydrogen Peroxide results in increased lipid catabolic process, in PC12 Cells (PMID 25065601)
- Hydrogen Peroxide results in increased lipid catabolic process, in Liver, Cell Line (PMID 23873220)
- Hydrogen Peroxide results in increased lipid catabolic process, in Liver, Serum (PMID 29992723)
- PBK protein inhibits the reaction [Hydrogen Peroxide results in increased lipid catabolic process], in PC12 Cells (PMID 25065601)
- trilobatin inhibits the reaction [[Hydrogen Peroxide affects lipid catabolic process] which results in increased abundance of Malondialdehyde], in PC12 Cells (PMID 30104959)
- [Vanadates co-treated with Hydrogen Peroxide] results in decreased lipid catabolic process, in Adipocytes (PMID 8404595)
- 3,5-dicaffeoylquinic acid methyl ester inhibits the reaction [Hydrogen Peroxide results in increased lipid oxidation], in PC12 Cells (PMID 25451577)
- 6-hydroxy-2,5,7,8-tetramethylchroman-2-carboxylic acid inhibits the reaction [[Hydrogen Peroxide co-treated with Enzymes and Coenzymes] promotes the reaction [Flutamide results in increased lipid oxidation]], in Hepatocytes, Cells, Cultured (PMID 25371773)
- 6-hydroxy-2,5,7,8-tetramethylchroman-2-carboxylic acid inhibits the reaction [[Hydrogen Peroxide co-treated with Enzymes and Coenzymes] promotes the reaction [[Flutamide results in increased lipid oxidation] which results in increased abundance of Malondialdehyde]], in Hepatocytes, Cells, Cultured (PMID 25371773)
- cyclopamine inhibits the reaction [hyperoside inhibits the reaction [Hydrogen Peroxide results in increased lipid oxidation]], in Granulosa Cells, Cells, Cultured (PMID 31326407)
- cyclopamine inhibits the reaction [hyperoside inhibits the reaction [[Hydrogen Peroxide results in increased lipid oxidation] which results in increased abundance of Malondialdehyde]], in Granulosa Cells, Cells, Cultured (PMID 31326407)
- geraniol inhibits the reaction [Hydrogen Peroxide results in increased lipid oxidation], in Liver (PMID 28163957)
- geraniol inhibits the reaction [Hydrogen Peroxide results in increased lipid oxidation], in Serum (PMID 28163957)
- geraniol inhibits the reaction [[Hydrogen Peroxide results in increased lipid oxidation] which results in increased abundance of Malondialdehyde], in Liver (PMID 28163957)
- geraniol inhibits the reaction [[Hydrogen Peroxide results in increased lipid oxidation] which results in increased abundance of Malondialdehyde], in Serum (PMID 28163957)
- [Hydrogen Peroxide co-treated with Enzymes and Coenzymes] promotes the reaction [Flutamide results in increased lipid oxidation], in Hepatocytes, Cells, Cultured (PMID 25371773)
- [Hydrogen Peroxide co-treated with Enzymes and Coenzymes] promotes the reaction [[Flutamide results in increased lipid oxidation] which results in increased abundance of Malondialdehyde], in Hepatocytes, Cells, Cultured (PMID 25371773)
- Hydrogen Peroxide results in increased lipid oxidation, in PC12 Cells (PMID 24437944, 25451577, 36305173)
- Hydrogen Peroxide results in increased lipid oxidation, in Myoblasts, Cardiac, Cell Line (PMID 28544404)
- Hydrogen Peroxide results in increased lipid oxidation, in Liver (PMID 28163957)
- Hydrogen Peroxide results in increased lipid oxidation, in Serum (PMID 28163957)
- Hydrogen Peroxide results in increased lipid oxidation, in Granulosa Cells, Cells, Cultured (PMID 31326407)
- Hydrogen Peroxide results in increased lipid oxidation, in Heart, Mitochondria (PMID 34431445)
- [Hydrogen Peroxide results in increased lipid oxidation] which results in increased abundance of Malondialdehyde, in PC12 Cells (PMID 24437944, 36305173)
- [Hydrogen Peroxide results in increased lipid oxidation] which results in increased abundance of Malondialdehyde, in Myoblasts, Cardiac, Cell Line (PMID 28544404)
- [Hydrogen Peroxide results in increased lipid oxidation] which results in increased abundance of Malondialdehyde, in Liver (PMID 28163957)
- [Hydrogen Peroxide results in increased lipid oxidation] which results in increased abundance of Malondialdehyde, in Serum (PMID 28163957)
- [Hydrogen Peroxide results in increased lipid oxidation] which results in increased abundance of Malondialdehyde, in Granulosa Cells, Cells, Cultured (PMID 31326407)
- [Hydrogen Peroxide results in increased lipid oxidation] which results in increased abundance of Malondialdehyde, in Heart, Mitochondria (PMID 34431445)
- hyperoside inhibits the reaction [Hydrogen Peroxide results in increased lipid oxidation], in Granulosa Cells, Cells, Cultured (PMID 31326407)
- hyperoside inhibits the reaction [[Hydrogen Peroxide results in increased lipid oxidation] which results in increased abundance of Malondialdehyde], in Granulosa Cells, Cells, Cultured (PMID 31326407)
- N,N'-diphenyl-4-phenylenediamine inhibits the reaction [[Hydrogen Peroxide co-treated with Enzymes and Coenzymes] promotes the reaction [Flutamide results in increased lipid oxidation]], in Hepatocytes, Cells, Cultured (PMID 25371773)
- N,N'-diphenyl-4-phenylenediamine inhibits the reaction [[Hydrogen Peroxide co-treated with Enzymes and Coenzymes] promotes the reaction [[Flutamide results in increased lipid oxidation] which results in increased abundance of Malondialdehyde]], in Hepatocytes, Cells, Cultured (PMID 25371773)
- notoginsenoside R1 inhibits the reaction [Hydrogen Peroxide results in increased lipid oxidation], in PC12 Cells (PMID 24437944)
- notoginsenoside R1 inhibits the reaction [[Hydrogen Peroxide results in increased lipid oxidation] which results in increased abundance of Malondialdehyde], in PC12 Cells (PMID 24437944)
- Resveratrol inhibits the reaction [[Hydrogen Peroxide co-treated with Enzymes and Coenzymes] promotes the reaction [Flutamide results in increased lipid oxidation]], in Hepatocytes, Cells, Cultured (PMID 25371773)
- Resveratrol inhibits the reaction [[Hydrogen Peroxide co-treated with Enzymes and Coenzymes] promotes the reaction [[Flutamide results in increased lipid oxidation] which results in increased abundance of Malondialdehyde]], in Hepatocytes, Cells, Cultured (PMID 25371773)
- Sodium Selenite inhibits the reaction [Hydrogen Peroxide results in increased lipid oxidation], in Myoblasts, Cardiac, Cell Line (PMID 28544404)
- Sodium Selenite inhibits the reaction [[Hydrogen Peroxide results in increased lipid oxidation] which results in increased abundance of Malondialdehyde], in Myoblasts, Cardiac, Cell Line (PMID 28544404)
- tempol inhibits the reaction [[Hydrogen Peroxide co-treated with Enzymes and Coenzymes] promotes the reaction [Flutamide results in increased lipid oxidation]], in Hepatocytes, Cells, Cultured (PMID 25371773)
- tempol inhibits the reaction [[Hydrogen Peroxide co-treated with Enzymes and Coenzymes] promotes the reaction [[Flutamide results in increased lipid oxidation] which results in increased abundance of Malondialdehyde]], in Hepatocytes, Cells, Cultured (PMID 25371773)
- Hydrogen Peroxide results in increased MAPK cascade, in PC12 Cells (PMID 17640472)
- Hydrogen Peroxide results in increased MAPK cascade, in Pancreas, Acinar Cells, Cell Line, Tumor (PMID 18204935)
- Propofol inhibits the reaction [Hydrogen Peroxide results in increased MAPK cascade], in PC12 Cells (PMID 17640472)
- Hydrogen Peroxide results in increased membrane depolarization, in Retina, Cell Line, Transformed, Mitochondria (PMID 36639873)
- MFN2 protein affects the reaction [Hydrogen Peroxide results in increased membrane depolarization], in Retina, Cell Line, Transformed, Mitochondria (PMID 36639873)
- olaparib inhibits the reaction [Hydrogen Peroxide results in increased membrane depolarization], in Retina, Cell Line, Transformed, Mitochondria (PMID 36639873)
- 2-methyl-2,4-thiazolidine dicarboxylate inhibits the reaction [Hydrogen Peroxide results in increased membrane lipid catabolic process], in Microsomes, Liver (PMID 2634830)
- 4-(2-hydroxy-3-tert-butylaminopropoxy)-2-methylindole inhibits the reaction [Hydrogen Peroxide results in increased membrane lipid catabolic process], in Liver, Subcellular Fractions (PMID 7474556)
- 6-hydroxy-2,5,7,8-tetramethylchroman-2-carboxylic acid inhibits the reaction [[Hydrogen Peroxide co-treated with ferrous chloride co-treated with Ascorbic Acid] results in increased membrane lipid catabolic process], in Prosencephalon, Synapses, Cell Membrane (PMID 9139234)
- alpha-Tocopherol inhibits the reaction [Hydrogen Peroxide results in increased membrane lipid catabolic process], in Kidney, Cells, Cultured (PMID 8891671)
- bopindolol inhibits the reaction [Hydrogen Peroxide results in increased membrane lipid catabolic process], in Liver, Subcellular Fractions (PMID 7474556)
- CAT protein inhibits the reaction [[Indomethacin co-treated with Iron co-treated with Hydrogen Peroxide] results in increased membrane lipid catabolic process], in Liver, Microsomes (PMID 12093485)
- [Copper co-treated with Ascorbic Acid co-treated with Hydrogen Peroxide] results in increased membrane lipid catabolic process, in Microsomes (PMID 10580364)
- Cysteine inhibits the reaction [Hydrogen Peroxide results in increased membrane lipid catabolic process], in Microsomes, Liver (PMID 2634830)
- Deferoxamine inhibits the reaction [[Indomethacin co-treated with Iron co-treated with Hydrogen Peroxide] results in increased membrane lipid catabolic process], in Liver, Microsomes (PMID 12093485)
- [ferrous sulfate co-treated with Ascorbic Acid co-treated with Hydrogen Peroxide] results in increased membrane lipid catabolic process, in Brain (PMID 10580364)
- [ferrous sulfate co-treated with Ascorbic Acid co-treated with Hydrogen Peroxide] results in increased membrane lipid catabolic process, in Microsomes, Liver (PMID 10580364)
- [ferrous sulfate co-treated with Hydrogen Peroxide] results in increased membrane lipid catabolic process, in Cerebral Cortex, Subcellular Fractions (PMID 3587766)
- [Fish Oils co-treated with Risperidone] inhibits the reaction [Hydrogen Peroxide results in increased membrane lipid catabolic process], in PC12 Cells (PMID 20574816)
- Fish Oils inhibits the reaction [Hydrogen Peroxide results in increased membrane lipid catabolic process], in PC12 Cells (PMID 20574816)
- [Hydrogen Peroxide co-treated with ferrous chloride co-treated with Ascorbic Acid] results in increased membrane lipid catabolic process, in Prosencephalon, Synapses, Cell Membrane (PMID 9139234)
- Hydrogen Peroxide inhibits the reaction [[[Arachidonic Acid co-treated with ferrous sulfate] results in increased membrane lipid catabolic process] which results in increased abundance of Thiobarbituric Acid Reactive Substances], in PC12 Cells (PMID 17551831)
- Hydrogen Peroxide inhibits the reaction [[[Docosahexaenoic Acids co-treated with ferrous sulfate] results in increased membrane lipid catabolic process] which results in increased abundance of Thiobarbituric Acid Reactive Substances], in PC12 Cells (PMID 17551831)
- Hydrogen Peroxide results in increased membrane lipid catabolic process, in Kidney, Cells, Cultured (PMID 8891671)
- Hydrogen Peroxide results in increased membrane lipid catabolic process, in Liver, Subcellular Fractions (PMID 7474556)
- Hydrogen Peroxide results in increased membrane lipid catabolic process, in PC12 Cells (PMID 20574816)
- Hydrogen Peroxide results in increased membrane lipid catabolic process, in Microsomes, Liver (PMID 2634830)
- Hydrogen Peroxide results in increased membrane lipid catabolic process, in Cerebral Cortex (PMID 8609595)
- Hydrogen Peroxide results in increased membrane lipid catabolic process, in Cerebellum (PMID 8609595)
- Hydrogen Peroxide results in increased membrane lipid catabolic process, in Hippocampus (PMID 8609595)
- Hydrogen Peroxide results in increased membrane lipid catabolic process, in Hypothalamus (PMID 8609595)
- Hydrogen Peroxide results in increased membrane lipid catabolic process, in Corpus Striatum (PMID 8609595)
- [Indomethacin co-treated with Iron co-treated with Hydrogen Peroxide] results in increased membrane lipid catabolic process, in Liver, Microsomes (PMID 12093485)
- Melatonin inhibits the reaction [Hydrogen Peroxide results in increased membrane lipid catabolic process], in Cerebral Cortex (PMID 8609595)
- Melatonin inhibits the reaction [Hydrogen Peroxide results in increased membrane lipid catabolic process], in Cerebellum (PMID 8609595)
- Melatonin inhibits the reaction [Hydrogen Peroxide results in increased membrane lipid catabolic process], in Hippocampus (PMID 8609595)
- Melatonin inhibits the reaction [Hydrogen Peroxide results in increased membrane lipid catabolic process], in Hypothalamus (PMID 8609595)
- Melatonin inhibits the reaction [Hydrogen Peroxide results in increased membrane lipid catabolic process], in Corpus Striatum (PMID 8609595)
- Mexiletine inhibits the reaction [[Copper co-treated with Ascorbic Acid co-treated with Hydrogen Peroxide] results in increased membrane lipid catabolic process], in Microsomes (PMID 10580364)
- Mexiletine inhibits the reaction [[ferrous sulfate co-treated with Ascorbic Acid co-treated with Hydrogen Peroxide] results in increased membrane lipid catabolic process], in Brain (PMID 10580364)
- Mexiletine inhibits the reaction [[ferrous sulfate co-treated with Ascorbic Acid co-treated with Hydrogen Peroxide] results in increased membrane lipid catabolic process], in Microsomes, Liver (PMID 10580364)
- Penicillamine inhibits the reaction [Hydrogen Peroxide results in increased membrane lipid catabolic process], in Microsomes, Liver (PMID 2634830)
- Propranolol inhibits the reaction [Hydrogen Peroxide results in increased membrane lipid catabolic process], in Liver, Subcellular Fractions (PMID 7474556)
- Risperidone inhibits the reaction [Hydrogen Peroxide results in increased membrane lipid catabolic process], in PC12 Cells (PMID 20574816)
- SOD1 protein inhibits the reaction [[Indomethacin co-treated with Iron co-treated with Hydrogen Peroxide] results in increased membrane lipid catabolic process], in Liver, Microsomes (PMID 12093485)
- [Tetrachlorodibenzodioxin results in increased abundance of Hydrogen Peroxide] which results in increased membrane lipid catabolic process, in Microsomes, Liver (PMID 3020934)
- thiazolidine-4-carboxylic acid inhibits the reaction [Hydrogen Peroxide results in increased membrane lipid catabolic process], in Microsomes, Liver (PMID 2634830)
- tirilazad inhibits the reaction [Hydrogen Peroxide results in increased membrane lipid catabolic process], in Kidney, Cells, Cultured (PMID 8891671)
- [(isonicotinic acid (2-(4,4,5,5-tetramethyl-(1,3,2)dioxaborolan-2-yl)benzylidene)hydrazide) co-treated with Hydrogen Peroxide] results in increased metal chelating activity, in Myocytes, Cardiac, Cell Line (PMID 27046792)
- bafilomycin A1 promotes the reaction [Hydrogen Peroxide results in increased mitochondria-associated endoplasmic reticulum membrane], in Retina, Cell Line, Transformed, Mitochondria (PMID 36639873)
- Hydrogen Peroxide results in increased mitochondria-associated endoplasmic reticulum membrane, in Retina, Cell Line, Transformed, Mitochondria (PMID 36639873)
- MFN2 protein promotes the reaction [Hydrogen Peroxide results in increased mitochondria-associated endoplasmic reticulum membrane], in Retina, Cell Line, Transformed, Mitochondria (PMID 36639873)
- olaparib inhibits the reaction [Hydrogen Peroxide results in increased mitochondria-associated endoplasmic reticulum membrane], in Retina, Cell Line, Transformed, Mitochondria (PMID 36639873)
- Emodin inhibits the reaction [[Hydrogen Peroxide affects mitochondrial calcium ion homeostasis] which results in increased abundance of Calcium], in PC12 Cells, Mitochondria (PMID 34971761)
- Hydrogen Peroxide affects mitochondrial calcium ion homeostasis, in PC12 Cells, Mitochondria (PMID 34971761)
- [Hydrogen Peroxide affects mitochondrial calcium ion homeostasis] which results in increased abundance of Calcium, in PC12 Cells, Mitochondria (PMID 34971761)
- Emodin inhibits the reaction [[Hydrogen Peroxide affects regulation of mitochondrial membrane potential] which results in increased mitochondrial depolarization], in PC12 Cells, Mitochondria (PMID 34971761)
- Emodin inhibits the reaction [Hydrogen Peroxide results in increased mitochondrial depolarization], in PC12 Cells, Mitochondria (PMID 34971761)
- [Hydrogen Peroxide affects regulation of mitochondrial membrane potential] which results in increased mitochondrial depolarization, in PC12 Cells, Mitochondria (PMID 34971761)
- Hydrogen Peroxide results in increased mitochondrial depolarization, in PC12 Cells, Mitochondria (PMID 34971761)
- Emodin inhibits the reaction [Hydrogen Peroxide results in increased mitochondrial fission], in PC12 Cells (PMID 34971761)
- Hydrogen Peroxide results in increased mitochondrial fission, in PC12 Cells (PMID 34971761)
- Hydrogen Peroxide affects mitotic cell cycle process, in Hippocampus, Cell Line, Transformed (PMID 14696671)
- Hydrogen Peroxide results in decreased NAD biosynthetic process, in Muscle, Skeletal, Myoblasts, Cell Line (PMID 26218895)
- [Hydrogen Peroxide results in decreased NAD biosynthetic process] which results in decreased abundance of NAD, in Muscle, Skeletal, Myoblasts, Cell Line (PMID 26218895)
- N-(oxo-5,6-dihydrophenanthridin-2-yl)-N,N-dimethylacetamide hydrochloride inhibits the reaction [Hydrogen Peroxide results in decreased NAD biosynthetic process], in Muscle, Skeletal, Myoblasts, Cell Line (PMID 26218895)
- N-(oxo-5,6-dihydrophenanthridin-2-yl)-N,N-dimethylacetamide hydrochloride inhibits the reaction [[Hydrogen Peroxide results in decreased NAD biosynthetic process] which results in decreased abundance of NAD], in Muscle, Skeletal, Myoblasts, Cell Line (PMID 26218895)
- Acetylcysteine inhibits the reaction [Hydrogen Peroxide results in decreased NADH dehydrogenase (ubiquinone) activity], in PC12 Cells, Mitochondria (PMID 30104959)
- Hydrogen Peroxide results in decreased NADH dehydrogenase (ubiquinone) activity, in PC12 Cells, Mitochondria (PMID 30104959)
- trilobatin inhibits the reaction [Hydrogen Peroxide results in decreased NADH dehydrogenase (ubiquinone) activity], in PC12 Cells, Mitochondria (PMID 30104959)
- Acetylcysteine inhibits the reaction [Hydrogen Peroxide affects NAD metabolic process], in PC12 Cells, Mitochondria (PMID 30104959)
- Hydrogen Peroxide affects NAD metabolic process, in PC12 Cells, Mitochondria (PMID 30104959)
- trilobatin inhibits the reaction [Hydrogen Peroxide affects NAD metabolic process], in PC12 Cells, Mitochondria (PMID 30104959)
- Hydrogen Peroxide results in increased necrotic cell death, in Heart, Myoblasts (PMID 23165319)
- Hydrogen Peroxide results in increased necrotic cell death, in Hepatocytes, Cells, Cultured (PMID 34979142)
- Hydrogen Peroxide results in increased necrotic cell death, in Endometrium, Stromal Cells (PMID 28849685)
- Hydrogen Peroxide results in increased necrotic cell death, in Myocytes, Cardiac, Cell Line (PMID 25673179)
- N-(oxo-5,6-dihydrophenanthridin-2-yl)-N,N-dimethylacetamide hydrochloride inhibits the reaction [Hydrogen Peroxide results in increased necrotic cell death], in Heart, Myoblasts (PMID 23165319)
- Hydrogen Peroxide affects negative regulation of catalase activity, in Astrocytes, Cell Line (PMID 23691207)
- Resveratrol inhibits the reaction [Hydrogen Peroxide affects negative regulation of catalase activity], in Astrocytes, Cell Line (PMID 23691207)
- 2-(2-amino-3-methoxyphenyl)-4H-1-benzopyran-4-one inhibits the reaction [Hydrogen Peroxide results in increased negative regulation of cell population proliferation], in Oligodendrocyte Precursor Cells, Cells, Cultured (PMID 15228596)
- Acetylcysteine inhibits the reaction [Hydrogen Peroxide results in increased negative regulation of cell population proliferation], in Oligodendroglia, Cells, Cultured (PMID 15228596)
- Acetylcysteine inhibits the reaction [Hydrogen Peroxide results in increased negative regulation of cell population proliferation], in Oligodendrocyte Precursor Cells, Cells, Cultured (PMID 15228596)
- BACH1 protein inhibits the reaction [SIRT6 protein inhibits the reaction [Hydrogen Peroxide results in increased negative regulation of cell population proliferation]], in Retinal Ganglion Cells, Cells, Cultured (PMID 30660577)
- cyclopamine inhibits the reaction [hyperoside inhibits the reaction [Hydrogen Peroxide results in increased negative regulation of cell population proliferation]], in Granulosa Cells, Cells, Cultured (PMID 31326407)
- geraniol inhibits the reaction [Hydrogen Peroxide results in increased negative regulation of cell population proliferation], in Heart Ventricles, Myocytes, Cardiac, Cells, Cultured (PMID 28131760)
- Hydrogen Peroxide results in increased negative regulation of cell population proliferation, in Myoblasts, Cardiac, Cell Line (PMID 28544404, 29241734)
- Hydrogen Peroxide results in increased negative regulation of cell population proliferation, in Lymphocytes, Cells, Cultured (PMID 30019796)
- Hydrogen Peroxide results in increased negative regulation of cell population proliferation, in Retinal Ganglion Cells, Cells, Cultured (PMID 30660577, 32275923)
- Hydrogen Peroxide results in increased negative regulation of cell population proliferation, in Heart Ventricles, Myocytes, Cardiac, Cells, Cultured (PMID 28131760)
- Hydrogen Peroxide results in increased negative regulation of cell population proliferation, in Granulosa Cells, Cells, Cultured (PMID 31326407)
- Hydrogen Peroxide results in increased negative regulation of cell population proliferation, in Oligodendroglia, Cells, Cultured (PMID 15228596)
- Hydrogen Peroxide results in increased negative regulation of cell population proliferation, in Oligodendrocyte Precursor Cells, Cells, Cultured (PMID 15228596)
- Hydrogen Peroxide results in increased negative regulation of cell population proliferation, in PC12 Cells (PMID 36305173)
- hyperoside inhibits the reaction [Hydrogen Peroxide results in increased negative regulation of cell population proliferation], in Granulosa Cells, Cells, Cultured (PMID 31326407)
- NFE2L2 protein promotes the reaction [SIRT6 protein inhibits the reaction [Hydrogen Peroxide results in increased negative regulation of cell population proliferation]], in Retinal Ganglion Cells, Cells, Cultured (PMID 30660577)
